2-hydroxy-3-oxopropanoate (Homo sapiens): relations recorded in HumanCyc
These relations were computed from reaction records, so a cited paper may support only one of the underlying steps.

2-hydroxy-3-oxopropanoate is produced from 3-hydroxypyruvate.